Gallic Acid Hindered Lung Cancer Progression by Inducing Cell Cycle Arrest and Apoptosis in A549 Lung Cancer Cells via PI3K/Akt Pathway
Gallic Acid Hindered Lung Cancer Progression by Inducing Cell Cycle Arrest and Apoptosis in A549 Lung Cancer Cells via PI3K/Akt Pathway. Eul-Bee Ko, et al. Biomol Ther (Seoul). 2022 Mar 1;30(2):151-161. PMC8902450, F8

The anti-cancer effects of GA on A549 cells via PI3K/Akt pathway. GA inhibits PI3K/Akt pathway, and subsequently alters the expressions of Bax and Bcl-2. Increased Bax activates cleaved caspase-3, which induces apoptosis. GA also alters the expressions of p21 and p27 by regulating PI3K/Akt pathway, resulting in downregulation of Cyclin D1 and E1, which subsequently lead to cell cycle arrest.

Automatic matches of the figure's words to Homo sapiens gene names (unchecked): BAX, CCND1, CCNE1
